MNXR182840: TrnRxn_cpd30682

Reaction: propidium (MNXM78218) [side 1] = propidium (MNXM78218) [side 2]
Mass and charge balanced. Transport between compartments.

The same reaction in each source database:
- ModelSEED rxn39237 (TrnRxn_cpd30682): Propidium [inside] = Propidium [outside]
